GPN3 (SGD:S000004233)
Organism: Saccharomyces cerevisiae S288C
Type: Gene Ontology causal activity model

Annotated activities:
- GPN3 has GTPase activity [sequence similarity: PMID 23267056]
- GPN3 acts in protein import into nucleus (input RPO21) [mutant phenotype: PMID 23267056]
- GPN3 acts in protein import into nucleus (input RPC53) [mutant phenotype: PMID 23267056]
- GPN3 acts in mitotic sister chromatid cohesion [mutant phenotype: PMID 23324351]
Other statements:
- GPN3 has no recorded location [no data found: GO_REF:0000015]